Gremlin Enhances the Determined Path to Cardiomyogenesis
Gremlin Enhances the Determined Path to Cardiomyogenesis. Daisuke Kami, et al. PLoS One. 2008;3(6):e2407. PMC2398777, F5

CL6 embryonic cells start to differentiate into mesodermal cells through Wnt/β-catenin signaling pathway at the early stage (days 1–3), and mesodermal CL6 cells differentiate into mature cardiomyocytes by BMP pathway at the late stage (days 4–14). Grem1 accelerates DMSO-induced cardiomyogenesis through inhibition of the BMP-signaling pathway.

Possible Homo sapiens genes, matched automatically to the figure's text: WNT3A, GDF7, GDF6, BMP5, BMP2, BMP7, BMP4, WNT1, BMP8B, BMP3, BMP6, WNT7A, BMP15, BMP1, GDF5, BMP10, BMP8A, WNT2B, GDF2, WNT5B, WNT10A, WNT7B, WNT9A, WNT6, WNT3, WNT4, GDF3, GDF1, WNT16, WNT8B, WNT11, WNT2, WNT9B, WNT8A, WNT5A, GREM1, WNT10B
